# hsa-miR-6732-5p

Organism: Homo sapiens
Source: miRTarBase
Content: experimentally tested microRNA to target interactions; genes are those of the organism named

Weak evidence from HITS-CLIP, PMID 19536157 (3):
- SH3PXD2A (SH3 and PX domains 2A)
- H2BC26 (H2B clustered histone 26)
- BHLHA15 (basic helix-loop-helix family member a15)

Weak evidence from HITS-CLIP, PMID 23313552 (2):
- CNBP (CCHC-type zinc finger nucleic acid binding protein)
- ZFP91 (ZFP91 zinc finger protein, atypical E3 ubiquitin ligase)

Weak evidence from HITS-CLIP, PMID 24906430 (3):
- DNAJC15 (DnaJ heat shock protein family (Hsp40) member C15)
- SON (SON DNA and RNA binding protein)
- THRA (thyroid hormone receptor alpha)

Weak evidence from HITS-CLIP, PMID 27418678 (1):
NMNAT2

Weak evidence from PAR-CLIP, PMID 20371350 (1):
- GRIN2D (glutamate ionotropic receptor NMDA type subunit 2D)

Weak evidence from PAR-CLIP, PMID 21572407 (2):
- EVI5L (ecotropic viral integration site 5 like)
- TMEM63A (transmembrane protein 63A)

Weak evidence from PAR-CLIP, PMID 22012620 (1):
GJD3

Weak evidence from PAR-CLIP, PMID 23446348 (2):
GLA PSMB9

Weak evidence from PAR-CLIP, PMID 23592263 (48):
ANK1, ARMH3, ASXL1, BCL3, C19orf53, CALR, CD55, CDKN1A, DCX, EEF1A1, EFHD2, ERC1, GZMM, HLA-DOA, HOXB13, HYOU1, IGF2BP3, IL2RB, KANSL1, KCNK3, KDM5C, KLF16, LY6E, LYN, MAP3K9,
MAZ, MFRP, NGFR, OTUB1, PHYKPL, PLAGL2, PNPLA6, PPM1F, RAB2A, RBM28, RICTOR, RXRB, SAA1, SESTD1, SHMT2, SPINDOC, TARDBP, TPM3, TXNIP, UBA1, VANGL1, ZBTB40, ZNF436

Weak evidence from PAR-CLIP, PMID 24398324 (1):
- ZFP36L1 (ZFP36 like 1 zinc finger CCCH-type)

Weak evidence from PAR-CLIP, PMID 26701625 (32):
AP1S1, BCL2L1, CASTOR2, CDK16, DAB2IP, DDA1, DLG5, DUS2, E2F4, EFNB1, EHD2, FBXL18, FBXL19, FKBP8, GET3, GPS1, HOXB6, HSP90B1, ITGA11, MIDN, MLF2, NACC1, NFIC, PKM, PTPA,
RNF40, SBK1, SH3BP1, SMC1A, SOCS7, TMEM138, TRAPPC10

Weak evidence from PAR-CLIP, PMID 27292025 (3):
FOXA1, LCOR, NDUFB11
